Regulator: FLO8
Species: Saccharomyces cerevisiae S288C
Database: Saccharomyces Genome Database
Regulator gene: YER109C, pseudo

Targets (30):
- YRO2 (YBR054W), Yro2p: microarray RNA expression level
- GLK1 (YCL040W), glucokinase: microarray RNA expression level
- YCL042W, uncharacterized protein: microarray RNA expression level
- HSP30 (YCR021C), Hsp30p: microarray RNA expression level
- YDL023C: microarray RNA expression level
- GYP7 (YDL234C), GTPase-activating protein GYP7: microarray RNA expression level
- PST1 (YDR055W), Pst1p: microarray RNA expression level
- TPS2 (YDR074W), trehalose-phosphatase TPS2: microarray RNA expression level
- HSP42 (YDR171W), heat shock protein HSP42: microarray RNA expression level
- YDR365W-B, gag-pol fusion protein: microarray RNA expression level
- RGI1 (YER067W), Rgi1p: microarray RNA expression level
- SPI1 (YER150W), Spi1p: microarray RNA expression level
- GSY1 (YFR015C), glycogen (starch) synthase GSY1: microarray RNA expression level
- TPO2 (YGR138C), spermine transporter: microarray RNA expression level
- TRS65 (YGR166W), Trs65p: microarray RNA expression level
- RIE1 (YGR250C), Rie1p: microarray RNA expression level
- AIM23 (YJL131C), Aim23p: microarray RNA expression level
- HSP104 (YLL026W), chaperone ATPase HSP104: microarray RNA expression level
- TFS1 (YLR178C), Tfs1p: microarray RNA expression level
- NCW2 (YLR194C), Ncw2p: microarray RNA expression level
- YLR297W, uncharacterized protein: microarray RNA expression level
- TMA10 (YLR327C), Tma10p: microarray RNA expression level
- TSL1 (YML100W), trehalose 6-phosphate synthase/phosphatase complex subunit: microarray RNA expression level
- PGM2 (YMR105C), phosphoglucomutase PGM2: microarray RNA expression level
- GAD1 (YMR250W), glutamate decarboxylase GAD1: microarray RNA expression level
- YGP1 (YNL160W), Ygp1p: microarray RNA expression level
- CMK2 (YOL016C), calmodulin-dependent protein kinase CMK2: microarray RNA expression level
- PNS1 (YOR161C), Pns1p: microarray RNA expression level
- TPO4 (YOR273C), Tpo4p: microarray RNA expression level
- CIP1 (YPL014W), Cip1p: microarray RNA expression level
